Organism: Cyanidium caldarium (Red alga)

Sub-pathway: L-glutamate from 2-oxoglutarate and L-glutamine (ferredoxin route)
Step 1 of 1: Ferredoxin-dependent glutamate synthase, gene gltB, UniProt O19906, EC 1.4.7.1
  2 oxidized [2Fe-2S]-[ferredoxin] + 2 L-glutamate = L-glutamine + 2 reduced [2Fe-2S]-[ferredoxin] + 2-oxoglutarate + 2 H(+) [RHEA:12128]
  Cofactors: [3Fe-4S] cluster, FAD, FMN
  Location: Plastid, chloroplast stroma

Pathway: L-glutamate biosynthesis via GLT pathway (amino-acid biosynthesis) in Cyanidium caldarium (Red alga).
